Oleyl oleate (NF)
KEGG drug D09361

## Properties
* Formula: C36H68O2
* Exact mass: 532.5219
* Mol weight: 532.92

## Efficacy
* Pharmaceutic aid (emollient, vehicle, oleaginous)

## Cross-references
* CAS: 3687-45-4
* PubChem: 96026041
* LigandBox: D09361
